Rheumatoid Arthritis-related molecular signaling pathway
Hsa_circ_0001859 Regulates ATF2 Expression by Functioning as an MiR-204/211 Sponge in Human Rheumatoid Arthritis. Bingrui Li, et al. J Immunol Res. 2018;2018:9412387. PMC5822876, F6

RA-related molecular signaling pathway. ATF2 is involved in the TLR signaling and TNF pathways. ATF2 regulates transcriptions with the c-Fos protein to regulate the expression of GMCSF, CCL5, IL-6, and IL-1b. Hsa_circ_0001859 can also regulate ATF2 by inhibiting miR-204/211.

Candidate Homo sapiens genes, from OCR of the figure and alias matching: CCL5, SMAD3, ATF2
